Disulfiram
Chrysemys picta, Comparative Toxicogenomics Database, MeSH D004221

Interactions in context:
- Disulfiram inhibits the reaction [[6-fluorotestosterone co-treated with Norgestrel] binds to and results in increased activity of AR protein] (PMID 33049310)
- Disulfiram binds to and results in decreased activity of ESR1 protein (PMID 33049310)
- Disulfiram binds to and results in increased activity of THRA protein (PMID 33049310)
